One subsystem of iNJ661, a genome-scale metabolic model of Mycobacterium tuberculosis H37Rv: 19 reactions and 13 genes.

1. GTP cyclohydrolase I, EC 3.5.4.16
   GTP + H2O → 2-Amino-4-hydroxy-6-(erythro-1,2,3-trihydroxypropyl)dihydropteridine triphosphate + Formate + H+  (cytosol)
   Genes: folE [Rv3609c]

2. Dihydroneopterin triphosphate pyrophosphatase, EC 3.6.1.67
   2-Amino-4-hydroxy-6-(erythro-1,2,3-trihydroxypropyl)dihydropteridine triphosphate + H2O → Dihydroneopterin monophosphate + H+ + Diphosphate  (cytosol)

3. Dihydroneopterin monophosphate dephosphorylase, EC 3.6.1.-
   Dihydroneopterin monophosphate + H2O → Dihydroneopterin + Phosphate  (cytosol)

4. Dihydroneopterin aldolase reversible, EC 4.1.2.25
   Dihydroneopterin → 6-hydroxymethyl dihydropterin + Glycolaldehyde  (cytosol)
   Genes: folB [Rv3607c]

5. 6-hydroxymethyl-dihydropterin pyrophosphokinase, EC 2.7.6.3
   6-hydroxymethyl dihydropterin + ATP → 6-hydroxymethyl-dihydropterin pyrophosphate + AMP + H+  (cytosol)

6. Dihydropteroate synthase, EC 2.5.1.15
   4-Aminobenzoate + 6-hydroxymethyl-dihydropterin pyrophosphate → Dihydropteroate + Diphosphate  (cytosol)
   Genes: folP2 [Rv1207] or folP1 [Rv3608c]

7. Dihydrofolate synthase, EC 6.3.2.12, 6.3.2.17
   ATP + Dihydropteroate + L-Glutamate → ADP + 7,8-Dihydrofolate + H+ + Phosphate  (cytosol)
   Genes: folC [Rv2447c]

8. Dihydrofolate reductase, EC 1.5.1.3
   7,8-Dihydrofolate + H+ + NADPH ⇌ NADP+ + 5,6,7,8-Tetrahydrofolate  (cytosol)
   Genes: dfrA [Rv2763c]

9. TetrahydrofolateL glutamate gamma ligase  ADP forming, EC 6.3.2.17
   ATP + L-Glutamate + 5,6,7,8-Tetrahydrofolate ⇌ ADP + H+ + Phosphate + Tetrahydrofolyl Glu 2  (cytosol)
   Genes: folC [Rv2447c]

10. Glycine Cleavage System, EC 1.4.4.2, 1.8.1.4, 2.1.2.10
   Glycine + NAD+ + 5,6,7,8-Tetrahydrofolate → CO2 + 5,10-Methylenetetrahydrofolate + NADH + Ammonium  (cytosol)
   Genes: gcvH [Rv1826]

11. Methylenetetrahydrofolate dehydrogenase (NADP), EC 1.5.1.5
   5,10-Methylenetetrahydrofolate + NADP+ ⇌ 5,10-Methenyltetrahydrofolate + NADPH  (cytosol)
   Genes: folD [Rv3356c]

12. Methenyltetrahydrofolate cyclohydrolase, EC 3.5.4.9, 1.5.1.15
   H2O + 5,10-Methenyltetrahydrofolate ⇌ 10-Formyltetrahydrofolate + H+  (cytosol)
   Genes: folD [Rv3356c]

13. Formyltetrahydrofolate deformylase, EC 3.5.1.10
   10-Formyltetrahydrofolate + H2O → Formate + H+ + 5,6,7,8-Tetrahydrofolate  (cytosol)
   Genes: purU [Rv2964]

14. 5,10-methylenetetrahydrofolate reductase (NADH), EC 1.5.1.20
   2 H+ + 5,10-Methylenetetrahydrofolate + NADH → 5-Methyltetrahydrofolate + NAD+  (cytosol)

15. Dihydroneopterin aldolase
   Dihydroneopterin → 2 Amino 4 hydroxy 6 hydroxymethyl 7 8 dihydropteridine + Glycolaldehyde + H+  (cytosol)
   Genes: folB [Rv3607c]

16. 2-amino-4-hydroxy-6-hydroxymethyldihydropteridine diphosphokinase
   2 Amino 4 hydroxy 6 hydroxymethyl 7 8 dihydropteridine + ATP → 2 Amino 4 hydroxy 6 hydroxymethyl 7 8 dihydropteridine diphosphate + AMP + H+  (cytosol)
   Genes: folK [Rv3606c]

17. Dihydropteroate synthase, EC 2.5.1.15
   2 Amino 4 hydroxy 6 hydroxymethyl 7 8 dihydropteridine diphosphate + 4-Aminobenzoate → Dihydropteroate + Diphosphate  (cytosol)
   Genes: folP2 [Rv1207] or folP1 [Rv3608c]

18. 4-amino-4-deoxychorismate synthase, EC 2.6.1.85
   Chorismate + L-Glutamine → 4-amino-4-deoxychorismate + L-Glutamate  (cytosol)
   Genes: trpG [Rv0013] and Rv1005c

19. 4-aminobenzoate synthase, EC 4.1.3.38
   4-amino-4-deoxychorismate → 4-Aminobenzoate + H+ + Pyruvate  (cytosol)
   Genes: Rv0812

Subsystem: Folate Metabolism